MNXR170104: (2E,6E)-farnesyl-diphosphate diphosphate-lyase [cyclizing, (2S,3R,6S,9S)-(-)-protoillud-7-ene-forming]

Reaction: diphosphate + (2S,3R,6S,9S)-(-)-protoillud-7-ene = (2E,6E)-farnesyl diphosphate
Mass and charge balanced.
Compounds:
- diphosphate (MNXM11; chebi:33019), HO7P2, charge -3, SMILES [H]OP(=O)([O-])OP(=O)([O-])[O-]
- (2S,3R,6S,9S)-(-)-protoillud-7-ene (MNXM745305; chebi:137530), C15H24, charge 0, SMILES CC1=C[C@@H]2CC(C)(C)C[C@@H]2[C@@]2(C)CC[C@@H]12
- (2E,6E)-farnesyl diphosphate (MNXM1363833; chebi:175763), C15H25O7P2, charge -3, SMILES CC(C)=CCC/C(C)=C/CC/C(C)=C/COP(=O)([O-])OP(=O)([O-])[O-]
EC numbers: 4.2.3.160 ((2S,3R,6S,9S)-(-)-protoillud-7-ene synthase)

The same reaction in each source database:
- KEGG R11825 ((2E,6E)-farnesyl-diphosphate diphosphate-lyase [cyclizing, (2S,3R,6S,9S)-(-)-protoillud-7-ene-forming]): trans,trans-Farnesyl diphosphate <=> (2S,3R,6S,9S)-(-)-Protoillud-7-ene + Diphosphate
- MetaCyc RXN-18787: (2E,6E)-farnesyl diphosphate => (2S,3R,6S,9S)-(-)-protoillud-7-ene + diphosphate
- Rhea 53628: (2E,6E)-farnesyl diphosphate = (2S,3R,6S,9S)-(-)-protoillud-7-ene + diphosphate
- ModelSEED rxn45325: Farnesyldiphosphate = PPi + H+ + (2S,3R,6S,9S)-(-)-protoillud-7-ene
